triazophos
Nilaparvata lugens, Comparative Toxicogenomics Database, MeSH C012584

Triazophos results in increased expression of:
- VG (PMID 27876748)

Effects on cell and tissue processes:
- triazophos results in increased heat acclimation (PMID 27876748)
- triazophos results in increased oviposition (PMID 27876748)
- [triazophos results in increased expression of VG] which results in increased reproduction (PMID 27876748)
- triazophos results in increased reproduction (PMID 27876748)
